Organism: Buchnera aphidicola subsp. Schizaphis graminum (strain Sg)

Sub-pathway: thiamine diphosphate from thiamine phosphate
Step 1 of 1: Thiamine-monophosphate kinase, gene thiL (BUsg_444), UniProt Q8K9A5, EC 2.7.4.16
  thiamine phosphate + ATP = thiamine diphosphate + ADP [RHEA:15913]
  Evidence for the pathway: by sequence model

Pathway: thiamine diphosphate biosynthesis (cofactor biosynthesis) in Buchnera aphidicola subsp. Schizaphis graminum (strain Sg).
